EC 7.2.2.10: P-type Ca2+ transporter (BRENDA) (part 2 of 7)
Reaction: ATP + H2O + Ca2+[side 1] = ADP + phosphate + Ca2+[side 2]

Penheiter, A.R.; Filoteo, A.G.; Penniston, J.T.; Caride, A.J. Kinetic analysis of the calmodulin-binding region of the plasma membrane calcium pump isoform 4b (2005), Biochemistry, 44, 2009-2020.
Organisms: Homo sapiens
Protein: isoform 4b
Natural substrates and products: ATP + H2O + Ca2+/cis -> ADP + phosphate + Ca2+/trans (the enzyme is a plasma membrane calcium pump performing Ca2+-dependent ATPase and ATP-dependent Ca2+ transport reactions)
Substrates and products: ATP + H2O + Ca2+/cis -> ADP + phosphate + Ca2+/trans (Ca2+-dependent ATPase and ATP-dependent Ca2+ transport activities)
Metals and ions: Ca2+; Mg2+ (required)
Activators (+): Calmodulin (the amino acid sequence of the calmodulin binding site is L1086RRGQILWFRGLNRIQTQIKVVKAFHSS1113, i.e. peptide 28, determination of essential residues for binding, overview, complex structure modelling, calmodulin binding mechanism, overview); 2-chloro-(epsilon-amino-Lys75)-[6-(4-[N,N-diethylamino]phenyl)-1,3,5-triazin]-4-yl-calmodulin-labeled calmodulin is used for determination of enzyme amino acids essential for binding, peptide mapping with full-length bindng site peptide 28 and truncated versions, overview, complex structure modelling, calmodulin binding mechanism, overview
KM: binding kinetics of calmodulin and labeled calmodulin to enzyme binding site-derived peptides, overview
Localisation: plasma membrane
Source tissue: erythrocyte (isoform 4b)
Variants: F1110A (2-chloro-(epsilon-amino-Lys75)-[6-(4-[N,N-diethylamino]phenyl)-1,3,5-triazin]-4-yl-calmodulin-labeled calmodulin is used for determination of enzyme amino acids essential for binding, peptide mapping with full-length binding site peptide 28 and truncated and mutated versions, overview); 2-chloro-(epsilon-amino-Lys75)-[6-(4-[N,N-diethylamino]phenyl)-1,3,5-triazin]-4-yl-calmodulin-labeled calmodulin is used for determination of enzyme amino acids essential for binding, peptide mapping with full-length binding site peptide 28 and truncated and mutated versions, overview; V1107A (2-chloro-(epsilon-amino-Lys75)-[6-(4-[N,N-diethylamino]phenyl)-1,3,5-triazin]-4-yl-calmodulin-labeled calmodulin is used for determination of enzyme amino acids essential for binding, peptide mapping with full-length binding site peptide 28 and truncated and mutated versions, overview)
pH optimum: 7.2 (assay at)
Temperature optimum: 37 °C (assay at)
Purification: native PMCA4b from erythrocytes by calmodulin affiniyt chromatography
Names used: PCMA4b; plasma membrane calcium pump

Mandal, A.; Das, S.; Chakraborti, T.; Kar, P.; Ghosh, B.; Chakraborti, S. Solubilization, purification and reconstitution of Ca2+-ATPase from bovine pulmonary artery smooth muscle microsomes by different detergents: Preservation of native structure and function of the enzyme by DHPC (2006), Biochim. Biophys. Acta, 1760, 20-31.
Organisms: Bos taurus
Natural substrates and products: ATP + H2O + Ca2+/cis -> ADP + phosphate + Ca2+/trans (Ca2+-dependent ATPase and ATP-dependent Ca2+ transport activities)
Metals and ions: Ca2+ (required)
Specific activity: activity during purification and after solubilization/reconstitution with different detergents, overview; 4.07 µmol/min/mg (purified enzyme)
Localisation: endoplasmic reticulum; membrane; microsome
Source tissue: pulmonary artery; smooth muscle
Subunits: monomer (x * 115000, SDS-PAGE); enzyme structure and conformational transition upon Ca2+ binding or release
Molecular weight: 115000 Da (gel filtration)
Temperature optimum: 37 °C (assay at)
Purification: native enzyme from pulmonary artery smooth muscle microsomes using different detergents, best is 1,2-diheptanoyl-sn-phosphatidylcholine in a ratio of protein to detergent of 1,5:1, which preserves the native structure, conformational transition, and function of the enzyme, mechanism, overview, solubilization is followed by adsorption chromatography and gel filtration
Renaturation: reconstitution of purified enzyme into dioleoyl-phosphatidylcholine, in a buffer containing 50 mM MOPS, 0.25 M sucrose, 1 M KCl, 1 mM MgCl2, 0.1 mM CaCl2, 1 mM DTT, and 0.025% NaN3, at pH 7.5
Names used: Ca2+-ATPase

Peinelt, C.; Apell, H.J. Kinetics of Ca2+ binding to the SR Ca-ATPase in the E1 state (2005), Biophys. J., 89, 2427-2433.
Organisms: Oryctolagus cuniculus
Natural substrates and products: ATP + H2O + Ca2+/cis -> ADP + phosphate + Ca2+/trans (Ca2+-dependent ATPase and ATP-dependent Ca2+ transport activities)
Metals and ions: Ca2+; Mg2+ (required)
Inhibitors (-): thapsigargin (complete inhibition at 0.001 mM)
kcat: 9.5 s-1 for Ca2+ (calcium pump activity, pH 7.2, 37°C)
Specific activity: determination of enzyme activity in a coupled assay method using linked pyruvate kinase/lactate dehydrogenase; 5.2 µmol/min/mg (purified calcium pump activity)
Localisation: membrane; sarcoplasmic reticulum
Source tissue: skeletal muscle (psoas muscle)
pH range: 6.3-8.2
Temperature range: temperature dependence of the Ca2+ transport at different pH values, overview
Purification: native enzyme from psoas muscle
Names used: SR Ca-ATPase

Stokes, D.L.; Pomfret, A.J.; Rice, W.J.; Glaves, J.P.; Young, H.S. Interactions between Ca2+-ATPase and the pentameric form of phospholamban in two-dimensional co-crystals (2006), Biophys. J., 90, 4213-4223.
Organisms: Oryctolagus cuniculus
Protein: ATP2A1 (P04191)
Natural substrates and products: interaction of Ca2+-ATPase with phospholamban is involved in regulation of heart contractility, overview
Substrates and products: interactions between Ca2+-ATPase and the pentameric form of phospholamban in two-dimensional co-crystals, overview
Metals and ions: Ca2+ (binding structure and kinetics in the crystallized enzyme-phospholamban complex, overview); Mg2+ (binding structure in the crystallized enzyme-phospholamban complex, overview)
Inhibitors (-): phospholamban (phospholamban inhibits the enzyme by reducing the Ca2+ affinity, phospholamban mutant I40A is highly inhibitory, increases the dissociation constant of the enzyme for Ca2+)
Localisation: membrane; sarcoplasmic reticulum
Source tissue: skeletal muscle (from hind leg)
Subunits: interactions between Ca2+-ATPase and the pentameric form of phospholamban in two-dimensional co-crystals, overview
Crystal structure: purified enzyme in complex with purified recombinant phospholamban, from 20 mM imidazole, pH 7.4, 100 mM KCl, 35 mM MgCl2, 0.5 mM EGTA, 0.25 mM Na3VO4, 0.03 mM thapsigargin, three freeze-thaw cycles using liquid nitrogen and thawing in hand, reconstitution at 4°C for several days to 1 week, analysis of interactions between Ca2+-ATPase and the pentameric form of phospholamban in two-dimensional co-crystals, overview
Purification: native enzyme from sekeletal muscle sarcoplasmic reticulum membranes by adsorption chromatography
Renaturation: reconstitution of purified enzyme with phospholamban in proteoliposomes, overview
Names used: SR Ca2+-ATPase

Pang, Y.; Zhu, H.; Wu, P.; Chen, J. The characterization of plasma membrane Ca2+-ATPase in rich sphingomyelin-cholesterol domains (2005), FEBS Lett., 579, 2397-2403.
Organisms: Sus scrofa
Substrates and products: ATP + H2O + Ca2+/cis -> ADP + phosphate + Ca2+/trans (ATPase activity and Ca2+ uptake into artificial proteoliposomes activity); the enzyme binds calmodulin with high affinity
Metals and ions: Ca2+ (required); Mg2+ (required)
Specific activity: Ca2+ uptake activity into artificial proteoliposomes, overview
Localisation: plasma membrane
Source tissue: brain
Subunits: PMCA is rich in sphingomyelin-cholesterol domains
pH optimum: 7.2 (assay at)
Temperature optimum: 37 °C (assay at)
Purification: native enzyme from brain by calmodulin affinity chromatography to homogeneity
Renaturation: reconstitution of purified enzyme into proteoliposomes using microbeads, the enzyme is mixed with lipid in a 1:5000 protein to lipid molar ratio, removal of detergent, sealing of vesicles
Names used: plasma membrane Ca2+-ATPase; PMCA

Cho, J.H.; Ko, K.M.; Singaravelu, G.; Ahnn, J. Caenorhabditis elegans PMR1, a P-type calcium ATPase, is important for calcium/manganese homeostasis and oxidative stress response (2005), FEBS Lett., 579, 778-782.
Organisms: Caenorhabditis elegans
Protein: strains N2, daf-16(m26), and daf-2(e1370)III, gene pmr1
Natural substrates and products: ATP + H2O + Ca2+/cis -> ADP + phosphate + Ca2+/trans (Ca2+-dependent ATPase and ATP-dependent Ca2+ transport activities); ATP + H2O + Mn2+/cis -> ADP + phosphate + Mn2+/trans (Mn2+-dependent ATPase and ATP-dependent Mn2+ transport activities); the P-type calcium ATPase is important for calcium/manganese homeostasis and oxidative stress response
Metals and ions: Ca2+; Mg2+; Mn2+
Localisation: Golgi apparatus
Source tissue: hypodermal seam cell; intestine; enzyme expression pattern, overview; spermatheca
Variants: construction of a pmr1 knockout mutant, which shows high sensitivity to Mn2+ and EGTA, but also resistance to oxidative stress and suppression of highly reactive oxygen species sensitivity od smf3 RNA-mediated interference and daf16 worms, overview
Cloning: gene pmr1, expression pattern, overexpression of truncated pmr1 in transgenic worms
Names used: Ca2+/Mn2+ ATPase pump; CePMR-1; P-type calcium ATPase; PMR1

Xiang, M.; Mohamalawari, D.; Rao, R. A novel isoform of the secretory pathway Ca2+,Mn(2+)-ATPase, hSPCA2, has unusual properties and is expressed in the brain (2005), J. Biol. Chem., 280, 11608-11614.
Organisms: Homo sapiens
Protein: isozymes SPCA1 and SPCA2, genes ATP2C1 and ATP2C2
Natural substrates and products: ATP + H2O + Ca2+/cis -> ADP + phosphate + Ca2+/trans (Ca2+-dependent ATPase and ATP-dependent Ca2+ transport activities); the Ca2+,Mn2+-ATPase SPCA2 is involved in the secretory pathway
Metals and ions: Ca2+ (isozyme SPCA1 shows the Ca2+-preferring phenotype); Mg2+ (required for ATPase activity); Mn2+ (isozyme SPCA2 shows the Mn2+-preferring phenotype)
Localisation: Golgi apparatus (isozyme SPCA2); membrane (isozymes SPCA1 and SPCA2); perinuclear space (isozyme SPCA1); secretory vesicle (from the trans-Golgi network, isozyme SPCA2)
Source tissue: brain (isozyme SPCA2); keratinocyte (and nonpolarized cells, isozyme SPCA1); isozyme SPCA1 shows a less limited tissue distribution than isozyme SPCA2; neuronal cell (primary, isozyme SPCA2 shows a highly punctate distribution); testis (isozyme SPCA2)
Cloning: gene ATP2C2, isozyme SPCA2, DNA and amino acid sequence determination and analysis, expression in Mn2+-sensitive pmr1 null mutant strain K616 of Saccharomyces cerevisiae, isozyme SPCA2 complements better than isozyme SPCA1
Names used: Ca2+,Mn2+-ATPase; SPCA1; SPCA2

Vanoevelen, J.; Dode, L.; Van Baelen, K.; Fairclough, R.J.; Missiaen, L.; Raeymaekers, L.; Wuytack, F. The secretory pathway Ca2+/Mn2+-ATPase 2 is a Golgi-localized pump with high affinity for Ca2+ ions (2005), J. Biol. Chem., 280, 22800-22808.
Organisms: Homo sapiens
Protein: ATP2C2 (O75185) (gene ATP2C2; gene ATP2C2)
Reaction and mechanism: ATP + H2O + Ca2+[side 1] = ADP + phosphate + Ca2+[side 2] (isozyme SPCA2 shows Ca2+- and Mn2+-dependent phosphoprotein intermediate formation)
Natural substrates and products: ATP + H2O + Ca2+/cis -> ADP + phosphate + Ca2+/trans (Ca2+-dependent ATPase and ATP-dependent Ca2+ transport activities); ATP + H2O + Mn2+/cis -> ADP + phosphate + Mn2+/trans (Mn2+-dependent ATPase and ATP-dependent Mn2+ transport activities)
Metals and ions: Ca2+ (the enzyme shows high affinity for Ca2+); Mg2+; Mn2+
Inhibitors (-): the Ca2+ and Mn2+ transport of SPCA2 is insensitive to thapsigargin inhibition
Localisation: Golgi apparatus
Source tissue: colon; gastrointestinal tract; lung; mammary gland; SPCA2 expression pattern, overview; prostate gland; respiratory tract; salivary gland; thyroid gland
pH optimum: 7.5 (assay at)
Cloning: gene ATP2C2, expression pattern, chromosomal localization 16q24.1, the genes ATP2C1 and ATP2C2 present an identical exon/intron layout, overview, functional expression of SPCA2 in COS-1 cell microsomes
Names used: Ca2+/Mn2+-ATPase 2

Bates, S.; MacCallum, D.M.; Bertram, G.; Munro, C.A.; Hughes, H.B.; Buurman, E.T.; Brown, A.J.; Odds, F.C.; Gow, N.A. Candida albicans Pmr1p, a secretory pathway P-type Ca2+/Mn2+-ATPase, is required for glycosylation and virulence (2005), J. Biol. Chem., 280, 23408-23415.
Organisms: Candida albicans
Protein: pmr1 (Q9P872) (several strains, gene PMR1 homologue)
Natural substrates and products: ATP + H2O + Ca2+/cis -> ADP + phosphate + Ca2+/trans (Ca2+-dependent ATPase and ATP-dependent Ca2+ transport activities); ATP + H2O + Mn2+/cis -> ADP + phosphate + Mn2+/trans (Mn2+-dependent ATPase and ATP-dependent Mn2+ transport activities); the enzyme is a P-type Ca2+/Mn2+-ATPase involved in the secretory pathway
Localisation: Golgi apparatus; membrane
Variants: disruption of gene PMR1 homologue CaPMR1 leads to inhibition of many Golgi-located, Mn2+-dependent mannosyltransferases, the Capmr1DELTA null mutant is viable in vitro and without phenotype on media supplemented with Ca2+ and Mn2+, but loose viability on minimal medium with low Ca2+/Mn2+ concentrations and enter in stationary phase, growth and glycosylation defects, overview
Cloning: gene PM1 homologue, DNA and amino acid sequence determination and analysis
Names used: P-type Ca2+/Mn2+-ATPase; Pmr1p

Dode, L.; Andersen, J.P.; Raeymaekers, L.; Missiaen, L.; Vilsen, B.; Wuytack, F. Functional comparison between secretory pathway Ca2+/Mn2+-ATPase (SPCA) 1 and sarcoplasmic reticulum Ca2+-ATPase (SERCA) 1 isoforms by steady-state and transient kinetic analyses (2005), J. Biol. Chem., 280, 39124-39134.
Organisms: Homo sapiens
Protein: ATP2C1 (P98194) (isozyme 1; ATP2C1 (P98194): isozymes SPCA1a-SPCA1d; isozymes 1a-d)
Natural substrates and products: ATP + H2O + Ca2+/cis -> ADP + phosphate + Ca2+/trans (ATPase activity and Ca2+ transport activity); the enzyme is important in the secretory pathway
Metals and ions: Ca2+; Ca2+ (quantitative Ca2+ flux analysis of recombinant isozymes in COS-1 cells permeabilized by saponin); Mg2+
Inhibitors (-): vanadate (inhibits the phosphorylation reaction; inhibits the phosphorylation reaction)
KM: ATPase and phosphorylation kinetics, kinetics of activation by Ca2+, and binding and transport of Ca2+; ATPase and phosphorylation kinetics, kinetics of isozymes of activation by Ca2+, and binding and transport of Ca2+
kcat: Ca2+ binding transition rate; Ca2+ binding transition rates of isozymes, overview; 3.5 s-1 for ATP (ATPase turnover rate, pH 7.0, 37°C, isozyme SPCA1a); 15.9 s-1 for ATP (ATPase turnover rate, pH 7.0, 37°C, isozyme SPCA1d); 20.27 s-1 for ATP (ATPase turnover rate, pH 7.0, 37°C, isozyme SPCA1a); 22.5 s-1 for ATP (ATPase turnover rate, pH 7.0, 37°C, isozyme SPCA1b); 27.44 s-1 for ATP (ATPase turnover rate, pH 7.0, 37°C, isozyme SPCA1d); 130 s-1 for ATP (ATPase turnover rate, pH 7.0, 37°C, isozyme SERCA1a)
Specific activity: Ca2+ ionophore A23187 effect, Ca2+ transport rate isozymes, overview; Ca2+ ionophore A23187 effect, Ca2+ transport rate, overview
Localisation: sarcoplasmic reticulum
Source tissue: skeletal muscle
pH optimum: 7 (assay at)
Temperature optimum: 37 °C (assay at)
Cloning: genes ATP2C genes encoding isozymes 1a-d, expression of isozymes 1a-1d using an SV40 vector, in HEK-293 and COS-1 cells
Names used: ATP-dependent Ca(2+) pump PMR1; ATPase 2C1; Ca2+/Mn2+-ATPase 1; calcium-transporting ATPase type 2C member 1; sarcoplasmic reticulum Ca2+-ATPase 1; SERCA 1; SPCA1

Dode, L.; Andersen, J.P.; Vanoevelen, J.; Raeymaekers, L.; Missiaen, L.; Vilsen, B.; Wuytack, F. Dissection of the functional differences between human secretory pathway Ca2+/Mn2+-ATPase (SPCA) 1 and 2 isoenzymes by steady-state and transient kinetic analyses (2006), J. Biol. Chem., 281, 3182-3189.
Organisms: Homo sapiens
Protein: genes ATP2C1 and ATP2C2, isoenzymes SPCA 1 and 2
Reaction and mechanism: ATP + H2O + Ca2+[side 1] = ADP + phosphate + Ca2+[side 2] (kinetic mechanism of isozymes SPCA1 and SPCA2, phosphorylated intermediate, overview)
Natural substrates and products: ATP + H2O + Ca2+/cis -> ADP + phosphate + Ca2+/trans (Ca2+-dependent ATPase and ATP-dependent Ca2+ transport activities); ATP + H2O + Mn2+/cis -> ADP + phosphate + Mn2+/trans (Mn2+-dependent ATPase and ATP-dependent Mn2+ transport activities)
Substrates and products: dissection of the functional differences between secretory pathway Ca2+/Mn2+-ATPase isoenzymes SPCA 1 and 2
Metals and ions: Ca2+ (SPCA1d shows a 2.5fold higher affinity for Ca2+ compared to SPCA2); K+ (slightly stimulates the dephosphorylation reaction); Mg2+ (required); Mn2+
Inhibitors (-): vanadate (inhibits the phosphorylation reaction)
KM: isoenzymes SPCA 1 and 2, steady-state and transient kinetic analyses of Ca2+ transport and of phosphorylation and dephosphorylation reactions, overview
Source tissue: isozyme SPCA1 is ubiquitously expressed, while SPCA2 is limited to some tissues
pH optimum: 7
pH range: 6-8.5 (isozyme SPCA2, about 20% of maximal activity at pH 6.0, and about 60% at pH 8.5, isozyme SPCA1d, about 35% of maximal activity at pH 6.0, and about 60% at pH 8.5)
Temperature optimum: 37 °C (assay at)
Cloning: genes ATP2C1 and ATP2C2, transient overexpression of isozymes SPCA1 and SPCA2 in HEK293 cell microsomal membranes
Purification: partially recombinant isozymes SPCA1 and SPCA2 in HEK293 cell microsomal membranes by differential centrifugation
Names used: secretory pathway Ca2+/Mn2+-ATPase; SPCA

Sorensen, T.L.; Olesen, C.; Jensen, A.M.; Moller, J.V.; Nissen, P. Crystals of sarcoplasmic reticulum Ca2+-ATPase (2006), J. Biotechnol., 124, 704-716.
Organisms: Oryctolagus cuniculus
Protein: ATP2A1 (P04191)
Localisation: membrane (integral); sarcoplasmic reticulum
Crystal structure: purified enzyme is crystallized preserving natural and essential lipids, high resolution crystal structure determination and analysis, crystallization method optimization
Names used: sarcoplasmic reticulum Ca(2+)-ATPase

Gao, Y.; Wheatly, M.G. Characterization and expression of plasma membrane Ca2+ ATPase (PMCA3) in the crayfish Procambarus clarkii antennal gland during molting (2004), J. Exp. Biol., 207, 2991-3002.
Organisms: Procambarus clarkii
Protein: Q6SLH6 (red swamp crayfish)
Natural substrates and products: ATP + H2O + Ca2+/cis -> ADP + phosphate + Ca2+/trans; the enzyme performs ATP-dependent Ca2+ transport and Ca2+-dependent ATPase activity
Localisation: plasma membrane
Source tissue: antennal gland (expression and activity during molting cycle, overview); cardiac muscle (expression and activity during molting cycle, overview); gill (expression and activity during molting cycle, overview); kidney (expression and activity during molting cycle, overview); muscle (axial abdominal muscle, expression and activity during molting cycle, overview)
Subunits: x * 130000, SDS-PAGE
Molecular weight: 130000 Da (x * 130000, SDS-PAGE)
Cloning: PMCA3 DNA and amino acid sequence determination and analysis, phylogenetic tree, expression analysis during molting cycle
Names used: plasma membrane Ca2+ ATPase; PMCA3

Mandal, P.K.; Mandal, A.; Ahearn, G.A. Physiological characterization of 45Ca2+ and 65Zn2+ transport by lobster hepatopancreatic endoplasmic reticulum (2005), J. Exp. Zool. A, 303, 515-526.
Organisms: Homarus sp.
Protein: lobster
Natural substrates and products: ATP + H2O + Ca2+/cis -> ADP + phosphate + Ca2+/trans; the enzyme is involved in the transepithelial Ca2+ flow in hepatopancreas of lobster acting as an ATP-driven Ca2+ pump in conjunction with a Na+/Ca2+ antiporter in the basolateral cell region, Ca2+ transport mechanism by endoplasmic reticular vesicles, overview
Substrates and products: ATP + H2O + Ca2+/cis -> ADP + phosphate + Ca2+/trans (the enzyme performs ATP-dependent Ca2+ transport and Ca2+-dependent ATPase activity)
Inhibitors (-): Cu2+ (reduces the Ca2+ content in the cytosol); thapsigargin; vanadate; Zn2+ (reduces the Ca2+ content in the cytosol)
KM: kinetics
Localisation: endoplasmic reticulum membrane
Source tissue: hepatopancreas
Names used: ATP-dependent calcium ATPase; SERCA-like calcium ATPase

Jidenko, M.; Nielsen, R.C.; S?rensen, T.L.; M?ller, J.V.; le Maire, M.; Nissen, P.; Jaxel, C. Crystallization of a mammalian membrane protein overexpressed in Saccharomyces cerevisiae (2005), Proc. Natl. Acad. Sci. USA, 102, 11687-11691.
Organisms: Oryctolagus cuniculus
Protein: ATP2A1 (P04191) (isozyme 1a)
Natural substrates and products: ATP + H2O + Ca2+/cis -> ADP + phosphate + Ca2+/trans (the enzyme performs ATP-dependent Ca2+ transport and Ca2+-dependent ATPase activity)
Metals and ions: Ca2+; Mg2+
Localisation: membrane; sarcoplasmic reticulum
Source tissue: skeletal muscle
pH optimum: 7 (assay at)
Crystal structure: purified recombinant enzyme, hanging drop vapour diffusion method, 12 mg/ml protein in a solution containing 10 mM Ca2+, 1 mm beta,gamma-methyleneadenosine 5'-triphosphate, and 1,2-dioleoyl-sn-glycero-3-phosphocholine, 0.002 ml is mixed with 0.002 ml well solution containing 0.2 M sodium acetate, 10-14% w/v PEG 6000, 10% glycerol, and 4% tert-butanol, crystals grow within 1 to 14 days at 19°C, X-ray diffraction structure determination and analysis at 3.3 A resolution
Cloning: overexpression of C-terminally biotinylated SERCA1a, with introduced thrombin cleavage site, in Saccharomyces cerevisiae
Purification: recombinant biotinylated SERCA1a from Saccharomyces cerevisiae cells by solubilization with dodecylmaltoside, avidin affinity chromatography and gel filtration, to homogeneity, the biotin tag is cleaved off by thrombin
Renaturation: reconstitution of purified enzyme into proteoliposomes using 1,2-dioleoyl-sn-glycero-3-phosphocholine in a cholate buffer containing 30 mM Tris, pH 7.0, 0.4 M NaCl, 0.4 M sucrose, 1 mM MgCl2, 1 mM NaN3, 1% w/v sodium cholate, and 50 mM DTT, the enzyme shows nearly full activity
Names used: Ca2+-ATPase; calcium-dependent ATPase; sarcoplasmic-endoplasmic reticulum Ca2+-ATPase; SERCA1a

BRENDA reference 670677
Organisms: Gallus gallus, Oryctolagus cuniculus
Protein: ATP2A1 (P04191) [Oryctolagus cuniculus]
Reaction and mechanism: ATP + H2O + Ca2+[side 1] = ADP + phosphate + Ca2+[side 2] (Ca2+ binding site structure and mechanism) [Oryctolagus cuniculus]
Natural substrates and products: ATP + H2O + Ca2+/cis -> ADP + phosphate + Ca2+/trans [Gallus gallus, Oryctolagus cuniculus]
Substrates and products: ATP + H2O -> ADP + phosphate (Ca2+-independent ATPase activity) [Gallus gallus]; ATP + H2O + Ca2+/cis -> ADP + phosphate + Ca2+/trans (Ca2+-dependent ATPase activity) [Gallus gallus]; ATP + H2O + Ca2+/cis -> ADP + phosphate + Ca2+/trans (the enzyme performs ATP-dependent Ca2+/H+ antiport and Ca2+-dependent ATPase activity) [Oryctolagus cuniculus]
Metals and ions: Ca2+ [Gallus gallus]; Ca2+ (binding involves Glu309 which acts as a gating residue for cytoplasmic Ca2+ to reach the binding cavity, Ca2+ binding site structure and mechanism) [Oryctolagus cuniculus]; Mg2+ [Oryctolagus cuniculus]; Mg2+ (required) [Gallus gallus]
Inhibitors (-): 2,5-di-tert-butyl-1,4-dihydroxybenzene (inhibitory effects on wild-type and mutant enzymes, overview) [Gallus gallus]; 2,5-di-tert-butyl-1,4-dihydroxybenzene (stabilizes the enzyme structure in absence of Ca2+, binding site structure and binding mode involving Asp59 and Pro308, overview) [Oryctolagus cuniculus]; thapsigargin [Gallus gallus]; thapsigargin (stabilizes the enzyme structure in absence of Ca2+) [Oryctolagus cuniculus]
Localisation: membrane [Gallus gallus, Oryctolagus cuniculus]; sarcoplasmic reticulum [Gallus gallus, Oryctolagus cuniculus]
Source tissue: skeletal muscle [Oryctolagus cuniculus]; skeletal muscle (fast muscle) [Gallus gallus]
pH optimum: 7 (assay at) [Gallus gallus]
Temperature optimum: 37 °C (assay at) [Gallus gallus]
Crystal structure: purified enzyme in 0.02 mM octaethyleneglycol mono-N-dodecylether and 1 mM Ca2+, mixed with 0.03 mM thapsigargin, 0.12 mM 2,5-di-tert-butyl-1,4-dihydroxybenzene, and 3 mM EGTA, dialysis against a buffer consisting of 2.75 M glycerol, 4% PEG 400, 3 mM MgCl2, 0.04 mM 2,5-di-tert-butyl-1,4-dihydroxybenzene, 2.5 mM NaN3, 0.002 mg/ml butylhydroxytoluene, 0.2 mM DTT, 1 mM EGTA, and 20 mM MES, pH 6.1, 1 month, X-ray diffraction structure determination and analysis at 2.4-2.5 A resolution, molecular replacement and structure modelling [Oryctolagus cuniculus]
Cloning: overexpression of wild-type and mutant SERCA-1s in COS-1 cells membranes using an SV40 vector for transfection [Gallus gallus]
Purification: partially, recombinant enzyme in microsomes of transfected COS-1 cells [Gallus gallus]
Names used: SERCA-1 [Gallus gallus]

Waggoner, J.R.; Huffman, J.; Griffith, B.N.; Jones, L.R.; Mahaney, J.E. Improved expression and characterization of Ca2+-ATPase and phospholamban in High-Five cells (2004), Protein Expr. Purif., 34, 56-67.
Organisms: Canis lupus familiaris
Natural substrates and products: ATP + H2O + Ca2+/cis -> ADP + phosphate + Ca2+/trans; the enzyme performs ATP-dependent Ca2+ transport and Ca2+-dependent ATPase activity, functional regulation by phospholamban
Substrates and products: ATP + H2O + Ca2+/cis -> ADP + phosphate + Ca2+/trans (recombinant enzyme)
Metals and ions: Ca2+ (dependent on); Mg2+ (required)
Inhibitors (-): A23187 (Ca2+ ionophore); phospholamban (complex formation with the recombinant SERCA2a in transfected insect cells, regulatory function, overiew)
KM: kinetics of Ca2+ uptake and efflux, overview
Specific activity: Ca2+ uptake and efflux activity of recombinant enzyme in membrane vesicles of transfected insect cells; 0.49 µmol/min/mg (purified recombinant SERCA2a)
Localisation: membrane; sarcoplasmic reticulum
Source tissue: cardiac muscle; heart
pH optimum: 7 (assay at)
Temperature optimum: 37 °C (assay at)
Cloning: expression of wild-type SERCA2a in insect cell membranes using the baculovirus transfection system, process optimization, co-expression of phospholamban, overview
Purification: recombinant SERCA2a 3.61fold from insect cell microsomes
Names used: Ca2+-ATPase; SERCA2a

Jidenko, M.; Lenoir, G.; Fuentes, J.M.; le Maire, M.; Jaxel, C. Expression in yeast and purification of a membrane protein, SERCA1a, using a biotinylated acceptor domain (2006), Protein Expr. Purif., 48, 32-42.
Organisms: Oryctolagus cuniculus
Metals and ions: Ca2+ (required); Mg2+ (required)
Specific activity: 9 µmol/min/mg (avidin affinity chromatography purified enzyme)
Localisation: membrane; sarcoplasmic reticulum
Source tissue: muscle
pH optimum: 7 (assay at)
Temperature optimum: 30 °C (assay at)
Cloning: expression of C-terminally biotinylated SERCA1a in Saccharomyces cerevisiae strain W3031.b/Gal4, a thrombin cleavage site is inserted
Purification: recombinant biotinylated SERCA1a 92fold from Saccharomyces cerevisiae light membrane fraction by avidin affinity chromatography, cleavage of the biotin tag by thrombin, and gel filtration
Names used: SERCA1a

Soriani, F.M.; Martins, V.P.; Magnani, T.; Tudella, V.G.; Curti, C.; Uyemura, S.A. A PMR1-like calcium ATPase of Aspergillus fumigatus: cloning, identification and functional expression in S. cerevisiae (2005), Yeast, 22, 813-824.
Organisms: Aspergillus fumigatus
Protein: gene Afpmr1
Natural substrates and products: the enzyme is involved in calcium and maganese homeostasis
Metals and ions: Ca2+ (the enzyme is a P-type PMR1-like calcium ATPase, Ca2+ interacts with residues E386, N871, D875, and Q880, the latter alters ion selectivity of the enzyme)
Subunits: the enzyme contains P-type ATPase subdomains such as the phosphatase region, the phosphorylation site, the FITC labeling site, and the ATP binding site
Cloning: gene Afpmr1, DNA and amino acid sequence determination and analysis, functional expression in Saccharomyces cerevisiae strain K616, functional complementation of deficient growth in EGTA- and MnCl2-containing medium
Names used: AfPMR1; the enzyme is a P-type ATPase; PMR1-like calcium ATPase

Dux, M.P.; Inan, M. Identification and characterization of calcium and manganese transporting ATPase (PMR1) gene of Pichia pastoris (2006), Yeast, 23, 613-621.
Organisms: Komagataella pastoris
Protein: gene PMR1
Metals and ions: Ca2+ (required); Mn2+ (required, less effective than Ca2+)
Variants: construction of a pmr1 null mutant, the mutant strain exhibits growth defects in media with added EGTA, the defect is reversible by addition of Ca2+ or Mn2+, the latter with less effect
Cloning: gene PMR1, DNA and amino acid sequence determination and analysis
Names used: calcium and manganese transporting ATPase; P-type Ca2+/Mn2+ ATPase; PMR1

Pattnaik, S.; Chainy, G.B.; Jena, J.K. Characterization of Ca2+-ATPase activity in gill microsomes of freshwater mussel, Lamellidens marginalis (Lamarck) and heavy metal modulations (2007), Aquaculture, 270, 443-450.
Organisms: Lamellidens marginalis
Natural substrates and products: ATP + H2O + Ca2+/out -> ADP + phosphate + Ca2+/in
Activators (+): Ca2+; Mg2+
Inhibitors (-): Cd2+ (1 mM, 39% inhibition); Cu2+ (0.5 mM, 50% inhibition); Hg2+ (0.25 mM, 50% inhibition); Ni2+ (1 mM, 28% inhibition); ruthenium red (slight inhibition); Sodium vanadate (slight inhibition); Zn2+ (1 mM, 50% inhibition)
Localisation: membrane; microsome
Source tissue: gill
pH optimum: 7.4 (ATPase activity assay)
pH range: 5-10 (the effect of pH on enzyme activity is determined using 50 mM Tris-HCl buffer in the range of pH 5-10, a peak is is found between pH 7.5 to 8.0)
Temperature optimum: 37 °C (ATPase activity assay)
Temperature range: 10-60 °C (maximal enzyme activation between 30-40°C)
Purification: the protein is purified from healthy mussels by homogenization, centrifugation and passing through sterile gauzes
Names used: Ca2+ -ATPase

Fujii, T.; Ohira, Y.; Itomi, Y.; Takahashi, Y.; Asano, S.; Morii, M.; Takeguchi, N.; Sakai, H. Inhibition of P-type ATPases by [(dihydroindenyl)oxy]acetic acid (DIOA), a K+ -Cl- cotransporter inhibitor (2007), Eur. J. Pharmacol., 560, 123-126.
Organisms: Oryctolagus cuniculus
Inhibitors (-): [(dihydroindenyl)oxy]acetic acid (DIOA)
IC50: 0.127 mM for [(dihydroindenyl)oxy]acetic acid
Localisation: microsome (a microsomal fraction enriched in the transverse tubular system (T-tubule)/sarcoplasmic reticulum, SR, complex is prepared)
Source tissue: muscle (back and leg muscles)
pH optimum: 7 (Ca2+-ATPase activity assay)
Temperature optimum: 37 °C (Ca2+-ATPase activity assay)
Application: pharmacology (lower concentration of [(dihydroindenyl)oxy]acetic acid should be used for evaluation of the activity of K+-Cl- cotranporter without affecting the activities of coexisting Na+,K+-ATPase and H+,K+-ATPase in cells)
Names used: Ca2+-ATPase

Ahmad, S.; Ahmad, A.; Dremina, E.S.; Sharov, V.S.; Guo, X.; Jones, T.N.; Loader, J.E.; Tatreau, J.R.; Perraud, A.L.; Schoeneich, C.; Randell, S.H.; White, C.W. Bcl-2 suppresses sarcoplasmic/endoplasmic reticulum Ca2+-ATPase expression in cystic fibrosis airways: role in oxidant-mediated cell death (2009), Am. J. Respir. Crit. Care Med., 179, 816-826.
Organisms: Homo sapiens
Substrates and products: ATP + H2O + Ca2+/cis -> ADP + phosphate + Ca2+/trans
Metals and ions: Ca2+ (dependent on)
Inhibitors (-): SERCA protein expression is decreased by inhibition of cystic fibrosis transmembrane regulator function with the specific cystic fibrosis transmembrane regulator inhibitor CFTRinh172
Localisation: endoplasmic reticulum; sarcoplasmic reticulum
Source tissue: 16-HBEo cell; airway epithelial cell (CF-41o cell, CF-45o cell); bronchial epithelium; bronchiolar epithelium; cystic fibrosis disease specific cell type; IB3-1 cell; tracheobronchial epithelial cell
Application: medicine (SERCA2 expression and activity are decreased in cycstic fibrosis airway epithelium resulting in enhanced susceptibility to oxidants, reduced SERCA2 expression may alter calcium signalling and apoptosis in cystic fibrosis)
Names used: sarcoendoplasmic reticulum calcium ATPase; SERCA; SERCA2 (lung isozyme)

Toyoshima, C. Structural aspects of ion pumping by Ca2+-ATPase of sarcoplasmic reticulum (2008), Arch. Biochem. Biophys., 476, 3-11.
Organisms: Oryctolagus cuniculus
Protein: ATP2A1 (P04191)
Metals and ions: Ca2+ (SERCA1 has two high affinity transmembrane Ca2+-binding sites)
Localisation: sarcoplasmic reticulum
Source tissue: skeletal muscle
Names used: Ca2+-ATPase; SERCA1a